EC 3.1.26.3: ribonuclease III (BRENDA) (part 4 of 7)
Reaction: Endonucleolytic cleavage to 5'-phosphomonoester

Chevalier, C.; Huntzinger, E.; Fechter, P.; Boisset, S.; Vandenesch, F.; Romby, P.; Geissmann, T. Staphylococcus aureus endoribonuclease III purification and properties (2008), Methods Enzymol., 447, 309-327.
Organisms: Staphylococcus aureus
Substrates and products: dsRNA + H2O -> mature RNA (process double-stranded RNAs consisting of two turns of the RNA helix. Although the enzyme plays a role in ribosomal RNA processing and gene regulation, enzyme is not essential for cell growth but regulates virulence gene expression)
Metals and ions: Mg2+ (recombinant Sa-RNase III requires MgCl2 for activity)
Inhibitors (-): Ca2+ (recombinant Sa-RNase III is inhibited by Ca2+)
Variants: rnc mutant (obtained by homologous recombination) is viable. Deletion of the rnc gene in Staphylococcus aureus does not affect cell growth in rich medium
Subunits: homodimer
Molecular weight: 27900 Da (homodimer of 243 amino acid polypeptides)
Cloning: overexpressed in Escherichia coli
Names used: endoribonuclease III; Sa-RNase III

Gravenbeek, M.L.; Jones, G.H. The endonuclease activity of RNase III is required for the regulation of antibiotic production by Streptomyces coelicolor (2008), Microbiology, 154, 3547-3555.
Organisms: Streptomyces coelicolor, Streptomyces coelicolor M145
Protein: rnc (Q9ZBQ7) (M145) [Streptomyces coelicolor, Streptomyces coelicolor M145]
Natural substrates and products: globally regulates the production of antibiotics by Streptomyces coelicolor. Antibiotic production by wild-type and mutant strains of Streptomyces coelicolor analyzed [Streptomyces coelicolor, Streptomyces coelicolor M145]
Variants: D70A (constructed point mutation, abolishes the catalytic activity of the protein but not its ability to bind to RNA substrates) [Streptomyces coelicolor]; rnc null mutant of Streptomyces coelicolor M145 does not produce actinorhodin or undecylprodigiosin. The strain bearing the disrupted rnc gene was designated JSE1880 [Streptomyces coelicolor]
Cloning: expressed in Escherichia coli [Streptomyces coelicolor]
Names used: double strand-specific endoRNase [Streptomyces coelicolor]; RNase III [Streptomyces coelicolor]

Olmedo, G.; Guzman, P. Mini-III, a fourth class of RNase III catalyses maturation of the Bacillus subtilis 23S ribosomal RNA (2008), Mol. Microbiol., 68, 1073-1076.
Organisms: Bacillus subtilis
Substrates and products: mature 23S rRNA -> 23S pre-rRNA + H2O
Subunits: consisting only of the RNase III catalytic domain
Names used: mini-III (a fourth class of RNase III, consisting only of the RNase III catalytic domain and functioning in the maturation of the 23S rRNA in Bacillus subtilis); ribonuclease III; RNase III

Redko, Y.; Bechhofer, D.H.; Condon, C. Mini-III, an unusual member of the RNase III family of enzymes, catalyses 23S ribosomal RNA maturation in B. subtilis (2008), Mol. Microbiol., 68, 1096-1106.
Organisms: Bacillus subtilis
Protein: mrnC (O31418) (strain W168 and strain yazCdd (SSB1044))
Natural substrates and products: mini-III contains an RNase III-like catalytic domain, but curiously lacks the double-stranded RNA binding domain typical of RNase III itself, Dicer, Drosha and other well-known members of this family of enzymes
Substrates and products: dsRNA + H2O -> mature RNA; pre-23S rRNA + H2O -> mature 23S rRNA
Variants: DELTAmrnC strain has no major difference in growth rate compared with wild-type, but reaches a slightly lower saturation density
Subunits: dimer (2 * 17100, His-tagged monomer, calculated)
Molecular weight: 17100 Da (2 * 17100, His-tagged monomer, calculated); 38100 Da (gel filtration)
Purification: gel filtration analysis on a Superdex 75 10/30 column
Names used: mini-III (unusual member of the RNase III family of enzymes, catalyses 23S ribosomal RNA maturation in Bacillus subtilis. Defines a fourth class of naturally occurring functional RNase III enzymes, which consists of just the catalytic domain)

Resch, A.; Afonyushkin, T.; Lombo, T.B.; McDowall, K.J.; Blaesi, U.; Kaberdin, V.R. Translational activation by the noncoding RNA DsrA involves alternative RNase III processing in the rpoS 5-leader (2008), RNA, 14, 454-459.
Organisms: Escherichia coli
Protein: strain SDF204 and the isogenic RNase III (rnc) deficient strain SDF205
Variants: the stability of rpoS mRNA, and concomitantly the concentration of deltaS, are significantly higher in an RNase III-deficient mutant. Investigation of the dsrA mutant (rnc+dsrA-) and its isogenic variant lacking functional RNase III (rnc-dsrA-)
Temperature range: samples of bacterial cultures are grown in LB medium at 28°C or 37°C
Names used: RNase III

Xiao, J.; Feehery, C.E.; Tzertzinis, G.; Maina, C.V. E. coli RNase III(E38A) generates discrete-sized products from long dsRNA (2009), RNA, 15, 984-991.
Organisms: Escherichia coli
Substrates and products: dsRNA + H2O -> ? (RNase III(E38A) generates discrete-sized products from long dsRNA); hairpin RNA R1.1 + H2O -> ? (RNase III(E38A) cleaves at the primary site and remains bound to the RNA, thereby preventing cleavage at the secondary site)
Variants: E38A (single amino acid substitution, preventing cleavage at the secondary site. RNase III(E38A) generates discrete-sized products)
Names used: ribonuclease III (double-strand-specific endoribonuclease); RNase III

Fang, P.; Wang, J.; Li, X.; Guo, M.; Xing, L.; Cao, X.; Zhu, Y.; Gao, Y.; Niu, L.; Teng, M. Crystallization and preliminary X-ray analysis of Escherichia coli RNase G (2009), Acta Crystallogr. Sect. F, 65, 586-588.
Organisms: Escherichia coli K-12
Protein: rng (P0A9J0)
Variants: R206H (manipulations during cloning)
Molecular weight: 56000 Da (SDS-PAGE)
Crystal structure: hanging-drop vapour-diffusion method, 1.2 M magnesium sulfate and 0.1 M MES pH 6.5, purified recombinant Escherichia coli RNase G is crystallized in the cubic space group F432, with unit-cell parameters a = b = c = 219.84 A, resolution 3.4 A
Cloning: expression in Escherichia coli BL21 (DE3)
Purification: Ni sepharose high performance chromatography, Q high performance chromatography
Names used: RNase G

Jin, L.; Kryukov, K.; Suzuki, Y.; Imanishi, T.; Ikeo, K.; Gojobori, T. The evolutionary study of small RNA-directed gene silencing pathways by investigating RNase III enzymes (2009), Gene, 435, 1-8.
Organisms: Caenorhabditis elegans, Cryptococcus neoformans, Dictyostelium discoideum, Drosophila melanogaster, Enterococcus faecalis, Homo sapiens
Function: physiological function (dicer contains the PAZ domain. Taxonomic-dependent evolution of the RNA-mediated gene silencing pathways, in which members of ribonuclease III family play important roles) [Cryptococcus neoformans]; physiological function (drosha does not contain the PAZ domain while dicer does. Drosha is almost identical among vertebrates. RNase III domain A is very conserved in vertebrates. Taxonomic-dependent evolution of the RNA-mediated gene silencing pathways, in which members of ribonuclease III family play important roles) [Homo sapiens]; physiological function (drosha does not contain the PAZ domain while dicer does. Taxonomic-dependent evolution of the RNA-mediated gene silencing pathways, in which members of ribonuclease III family play important roles) [Enterococcus faecalis, Caenorhabditis elegans]; physiological function (drosha does not contain the PAZ domain. Taxonomic-dependent evolution of the RNA-mediated gene silencing pathways, in which members of ribonuclease III family play important roles) [Drosophila melanogaster]; physiological function (taxonomic-dependent evolution of the RNA-mediated gene silencing pathways, in which members of ribonuclease III family play important roles) [Dictyostelium discoideum]
Names used: Dicer [Homo sapiens, Cryptococcus neoformans]; Drosha [Drosophila melanogaster, Homo sapiens, Enterococcus faecalis, Caenorhabditis elegans]; ribonuclease III [Drosophila melanogaster, Homo sapiens, Dictyostelium discoideum, Enterococcus faecalis, Caenorhabditis elegans, Cryptococcus neoformans]; RNase III [Drosophila melanogaster, Homo sapiens, Enterococcus faecalis, Caenorhabditis elegans, Cryptococcus neoformans]; RNase III domain A [Homo sapiens, Dictyostelium discoideum]

Dalzell, J.J.; Warnock, N.D.; Stevenson, M.A.; Mousley, A.; Fleming, C.C.; Maule, A.G. Short interfering RNA-mediated knockdown of drosha and pasha in undifferentiated Meloidogyne incognita eggs leads to irregular growth and embryonic lethality (2010), Int. J. Parasitol., 40, 1303-1310.
Organisms: Meloidogyne incognita
Activators (+): silencing of the drosha cofactor, pasha, leads to developmental complications and consequent lethality
Function: malfunction (on silencing drosha, a critical effector of micro-RNA maturation, significant inhibition of normal development and hatching in short interfering (si)RNA-soaked eggs. Drosha knockdown proves embryonically lethal. Impact of silencing dicer substantial up-regulates dicer transcript abundance, which does not impact on egg differentiation or hatching rates. Soaking the J2s in dicer siRNA results in a modest decrease in dicer transcript abundance which has no observable impact on phenotype or behaviour within 48 h of initial exposure to siRNA)
Expression: down-regulated (Micro-drosha siRNAs-1 to -3 yield a very highly significant level of target transcript knockdown compared with the control siRNA following egg-stage soaks, with a mean 88.1%, 98.6%, and 99.89% decrease, respectively. Soaking the J2s in dicer siRNA results in a modest decrease in dicer transcript abundance); up-regulated (Micro-dicer siRNAs-1 to -3 elicit percentage transcript increases of 775, 1832 and 645, respectively)
Localisation: cytosol (dicer); nucleus (drosha)
Source tissue: egg
Application: drosha, pasha and their ancillary factors may represent excellent targets for novel nematicides and/or in planta controls, and potentially other parasitic nematodes, through disruption of micro-RNA-directed developmental pathways
Names used: Dicer; Drosha; RNase III

Georgi, S.A.; Reh, T.A. Dicer is required for the transition from early to late progenitor state in the developing mouse retina (2010), J. Neurosci., 30, 4048-4061.
Organisms: Mus musculus
Protein: alphaPax6cre mice
Function: malfunction (dicer conditional knock-out retinas show developmental changes at embryonic day 16. In the absence of dicer in the embryonic retina, production of early generated cell types (ganglion and horizontal cells) is increased, and markers of late progenitors are not expressed. This phenotype persists into postnatal retina, in which the dicer-deficient progenitors fail to generate late-born cell types such as rods and Müller glia but continue to generate ganglion cells. Increase in apoptosis in dicer-deficient retinas. Most dicer-deficient cells die by adulthood. Postnatal day 5 dicer conditional knock-out retinas show a similar phenotype as that found at postnatal day 1. Select micro-RNAs are lost from dicer conditional knock-out areas at embryonic day 16); physiological function (dicer is necessary for the developmental change in competence of the retinal progenitor cells)
Source tissue: retina
Names used: Dicer; RNase III

Chen, T.S.; Lai, R.C.; Lee, M.M.; Choo, A.B.; Lee, C.N.; Lim, S.K. Mesenchymal stem cell secretes microparticles enriched in pre-microRNAs (2010), Nucleic Acids Res., 38, 215-224.
Organisms: synthetic construct
Substrates and products: premicro-RNA + H2O -> mature micro-RNA (RNase III treatment causes a preferential loss of RNA in the 50- to 100-nt region. After RNase III treatment, the ratio of pre- to mature micro-RNA is reduced for micro-RNAs such as hsa-let-7b and hsa-let-7g, in both conditioned medium and mesenchymal stem cells due to a decrease in premicro-RNA level coupled with a concomitant increase in mature micro-RNA level)
Names used: RNase III

Nathania, L.; Nicholson, A.W. Thermotoga maritima ribonuclease III. Characterization of thermostable biochemical behavior and analysis of conserved base pairs that function as reactivity epitopes for the Thermotoga 23S rRNA precursor (2010), Biochemistry, 49, 7164-7178.
Organisms: Thermotoga maritima
Substrates and products: substrate specificity with RNA duplex substrates, overview. The proximal box is a primary reactivity epitope for Tm-23S[hp] RNA. a CG or GC bp substitution at pb position 2 reduces the relative reactivity to 0.1 and 0.3, respectively, while a CG or GC substitution at pb position 4 provides a relative reactivity of 0.1 or 0.4, respectively. At pb position 3, only the AU bp substitution causes a significant drop in relative reactivity, while none of the bp substitutions at pb position 1 has a significant effect
Metals and ions: Co2+ (less effective than Mg2+); Mg2+ (activates optimally at 1 mM); Mn2+ (less effective than Mg2+); the enzyme functions optimally at pH 8 and about 50-80 mM salt concentrations; Ni2+ (less effective than Mg2+)
Function: evolution (Tm-RNase III cleaves an Ec-RNase III substrate with identical specificity and is inhibited by antideterminant bp that also inhibit Ec-RNase III, indicating the conservation, across a broad phylogenetic distance, of positive and negative determinants of reactivity of bacterial RNase III substrates); physiological function (cleavage of double-stranded RNA by ribonuclease III is a conserved early step in bacterial rRNA maturation, mechanism of dsRNA cleavage by RNase III, overview)
pH optimum: 8 (assay at)
Temperature optimum: 40-70 °C (RNase III catalytic activity exhibits a broad optimal temperature range)
Temperature range: 40-95 °C (activity range)
Names used: ribonuclease III; RNase III

Ando, Y.; Maida, Y.; Morinaga, A.; Burroughs, A.M.; Kimura, R.; Chiba, J.; Suzuki, H.; Masutomi, K.; Hayashizaki, Y. Two-step cleavage of hairpin RNA with 5' overhangs by human DICER (2011), BMC Mol. Biol., 12, 6.
Organisms: Homo sapiens
Protein: DICER1 (Q9UPY3)
Natural substrates and products: two-step cleavage of hairpin RNA with 5' overhangs
Substrates and products: recombinant DICER protein processes a hairpin RNA with 5' overhangs in vitro and generates an intermediate duplex with a 29 nt-5' strand and a 23 nt-3' strand. Longer 5' overhangs with stable stem structures can reduce the efficiency or rate of substrate cleavage. In vitro two-step processing of the 5'-end labelled pre-mmu-mir-1982 RNA by recombinant DICER protein, overview
Function: physiological function (DICER is an RNase III family endoribonuclease that processes precursor microRNAs and long double-stranded RNAs, generating microRNA duplexes and short interfering RNA duplexes with 20-23 nucleotides in length)
pH optimum: 9 (assay at)
Temperature optimum: 37 °C (assay at)
Cloning: cloning of full-length cDNA of DICER1 protein from HeLa cell total RNA, and expression of N-terminally FLAG-tagged DICER1 protein in 293T cells
Names used: Dicer

Kim, K.; Sim, S.H.; Jeon, C.O.; Lee, Y.; Lee, K. Base substitutions at scissile bond sites are sufficient to alter RNA-binding and cleavage activity of RNase III (2011), FEMS Microbiol. Lett., 315, 30-37.
Organisms: Escherichia coli
Substrates and products: substrate is bdm mRNA with recombinant His-tagged RNase III. Introduction of random mutations at the RNase III cleavages sites in bdm mRNA alter the enzyme activity, secondary structures and the stability of hairpins containing the RNase III cleavage sites 3 and 4-II, and RNase II cleavage patterns, overview
pH optimum: 7.9 (assay at)
Temperature optimum: 37 °C (assay at)
Names used: RNase III

Opdyke, J.A.; Fozo, E.M.; Hemm, M.R.; Storz, G. RNase III participates in GadY-dependent cleavage of the gadX-gadW mRNA (2011), J. Mol. Biol., 406, 29-43.
Organisms: Escherichia coli
Function: malfunction (the rnc RNase III mutant strain has reduced levels of one of the full-length GadY-dependent bands. However, this mutant does not abolish processing, indicating redundancy with respect to enzymes capable of catalyzing GadY-directed processing); physiological function (base pairing of the GadY small RNA with the intergenic region of the gadX-gadW mRNA results in directed processing events within the region of complementarity. Multiple enzymes are involved in the GadYdirected cleavage including the double-strand RNA-specific endoribonuclease RNase III, mechanism of regulation, overview)
Names used: RNase III

Hussain, M.; Abraham, A.M.; Asgari, S. An Ascovirus-encoded RNase III autoregulates its expression and suppresses RNA interference-mediated gene silencing (2010), J. Virol., 84, 3624-3630.
Organisms: Heliothis virescens ascovirus 3e
Protein: HvAV-3e
Substrates and products: substrate is dsRNA specific to the HvAV-3e Bro11 and GFP genes. For small RNA cleavage, siRNA duplexes 21 nucleotides in length is used. The sequences of the oligonucleotides are the siRNA duplex-25 GUCCGGAUACUCUUUGCGGAC and siRNA duplex-11 GGAGGAAGAAAGGAGAAAGGA
Function: orf27 encodes an RNase III-like protein after infection and demonstrates dsRNA specific endoribonuclease activity of the encoded protein. The Ascovirus-encoded RNase III autoregulates its expression and suppresses RNA interference-mediated gene silencing; physiological function (HvAV-3e RNase III is essential for virus DNA replication and infection using RNA interference-mediated gene silencing. RNase III is essential for virus pathology and DNA replication)
Expression: the Ascovirus-encoded RNase III autoregulates its expression and suppresses RNA interference-mediated gene silencing
Source tissue: HvAV-3e-infected HzFB cells
pH optimum: 7.5-8 (assay at)
Temperature optimum: 37 °C (assay at)
Cloning: orf27, virus RNase III phylogenetic analysis
Names used: RNase III

Cenik, E.S.; Fukunaga, R.; Lu, G.; Dutcher, R.; Wang, Y.; Tanaka Hall, T.M.; Zamore, P.D. Phosphate and R2D2 restrict the substrate specificity of Dicer-2, an ATP-driven ribonuclease (2011), Mol. Cell, 42, 172-184.
Organisms: Drosophila melanogaster
Natural substrates and products: Dicer-1 and Dicer-2 show different substrate specificity in vivo: Dicer-2 generates small interfering RNAs, siRNAs, from long double-stranded RNA, dsRNA, whereas Dicer-1 produces microRNAs, miRNAs, from pre-miRNA. Dicer-2 can efficiently cleave pre-miRNA in vitro, but phosphate and the Dicer-2 partner protein R2D2 inhibit pre-miRNA cleavage in vivo. Wild-type Dicer-2, but not a mutant defective in ATP hydrolysis, can generate siRNAs faster than it can dissociate from a long dsRNA substrate. Dicer-1 does not efficiently process long dsRNA
Substrates and products: 515 bp dsRNA + H2O -> ? (Dicer-2 substrate is synthetic 515 bp dsRNA)
Activators (+): ATP (ATP hydrolysis is required for Dicer-2 to process long dsRNA, but not pre-miRNA); dsRNA (activates Dicer-2); Loquacious-PB (activates dsRNA cleavage of Dicer-2); protein R2D2 (Dicer-2 partner protein R2D2 inhibit pre-miRNA cleavage in vivo by Dicer-2, but activates dsRNA cleavage of Dicer-2)
Inhibitors (-): phosphate (inhibits Dicer-2); protein R2D2 (Dicer-2 partner protein R2D2 inhibit pre-miRNA cleavage in vivo by Dicer-2, but activates dsRNA cleavage of Dicer-2)
KM: Michaelis-Menten Analysis of Dicer-2 Incubated with a 515 bp dsRNA and ATP, overview; 0.0000004 mM for 515 bp dsRNA (wild-type Dicer-2 in presence of Loquacious-PB at equimolar level, pH 7.4, 25°C); 0.000002 mM for 515 bp dsRNA (wild-type Dicer-2 in presence of protein R2D2 at equimolar level, pH 7.4, 25°C); 0.000006 mM for 515 bp dsRNA (wild-type Dicer-2, pH 7.4, 25°C)
kcat: 0.0005 s-1 for 515 bp dsRNA (wild-type Dicer-2 in presence of Loquacious-PB at equimolar level, pH 7.4, 25°C); 0.0005 s-1 for 515 bp dsRNA (wild-type Dicer-2 in presence of protein R2D2 at equimolar level, pH 7.4, 25°C); 0.0005 s-1 for 515 bp dsRNA (wild-type Dicer-2, pH 7.4, 25°C)
kcat/KM: 0.083 mM-1 s-1 for 515 bp dsRNA (wild-type Dicer-2, pH 7.4, 25°C); 0.33 mM-1 s-1 for 515 bp dsRNA (wild-type Dicer-2 in presence of protein R2D2 at equimolar level, pH 7.4, 25°C); 1.33 mM-1 s-1 for 515 bp dsRNA (wild-type Dicer-2 in presence of Loquacious-PB at equimolar level, pH 7.4, 25°C)
Function: Dicer-2 contains C-terminal RNase III domains that mediate RNA cleavage; physiological function (Dicer-2 is a dsRNA-stimulated ATPase that hydrolyzes ATP to ADP. Dicer-2 generates small interfering RNAs, siRNAs, from long double-stranded RNA, dsRNA)
Variants: D1217N/D1614N (site-directed mutagenesis of Dicer-2); G31R (site-directed mutagenesis of Dicer-2)
Subunits: Dicer-2 contains C-terminal RNase III domains, that mediate RNA cleavage, and an N-terminal helicase motif
pH optimum: 7.4 (assay at)
Temperature optimum: 25 °C (assay at)
Cloning: expression of His6-tagged wild-type and mutant Dicer-2 in Spodoptera frugiperda Sf21 cells
Purification: recombinant His6-tagged wild-type and mutant Dicer-2 from Sf21 insect cells by nickel affinity and heparin affinity chromatography, followed by gel filtration
Names used: Dicer-2

Deltcheva, E.; Chylinski, K.; Sharma, C.M.; Gonzales, K.; Chao, Y.; Pirzada, Z.A.; Eckert, M.R.; Vogel, J.; Charpentier, E. CRISPR RNA maturation by trans-encoded small RNA and host factor RNase III (2011), Nature, 471, 602-607.
Organisms: Streptococcus pyogenes, Streptococcus pyogenes SF370
Protein: M1 serotype [Streptococcus pyogenes, Streptococcus pyogenes SF370]
Natural substrates and products: maturation of repeat/spacer-derived short crRNAs by RNase III and the CRISPR-associated Csn1 protein. The co-processed tracrRNA and pre-crRNA carry short 3' overhangs reminiscent of cleavage by the endoribonuclease RNase III [Streptococcus pyogenes, Streptococcus pyogenes SF370]
Function: physiological function (tracrRNA directs the maturation of repeat/spacer-derived short crRNAs by the activities of the widely conserved endogenous RNase III and the CRISPR-associated Csn1 protein. The maturation of crRNAs represents a key event in CRISPR activation, all components are essential to protect Streptococcus pyogenes against prophage-derived DNA. The co-processed tracrRNA and pre-crRNA carry short 3' overhangs reminiscent of cleavage by the endoribonuclease RNase III or the related eukaryotic Dicer and Drosha enzymes) [Streptococcus pyogenes]
Names used: RNase III [Streptococcus pyogenes]

Tang, X.; Zhang, Y.; Tucker, L.; Ramratnam, B. Phosphorylation of the RNase III enzyme Drosha at serine 300 or serine 302 is required for its nuclear localization (2010), Nucleic Acids Res., 38, 6610-6619.
Organisms: Drosophila melanogaster
Function: the RNA binding and enzymatic domains of Drosha are located on its C-terminus, the N-terminus harbors a nuclear localization signal; physiological function (the RNaseIII enzyme Drosha plays a pivotal role in microRNA, miRNA, biogenesis by cleaving primary miRNA transcripts to generate precursor miRNA in the nucleus. Nuclear localization of Drosha is critical for its functionality in miRNA processing)
Localisation: nucleus (phosphorylation at Ser300 or Ser302 locates Drosha to the nucleus. Nuclear localization of Drosha is critical for its functionality in miRNA processing)
Post-translational modification: phosphoprotein (two phosphorylation sites at Ser300 and Ser302, which locates Drosha to the nucleus)
Variants: S300A (site-directed mutagenesis, the mutant localizes to the nucleus like the wild-type enzyme); S300A/S302A (site-directed mutagenesis, the double mutation completely disrupts nuclear localization); S300E (site-directed mutagenesis, the mutant localizes to the nucleus like the wild-type enzyme); S300E/S302D (site-directed mutagenesis, the mutant localizes to the nucleus like the wild-type enzyme); S302A (site-directed mutagenesis, the mutant localizes to the nucleus like the wild-type enzyme); S302D (site-directed mutagenesis, the mutant localizes to the nucleus like the wild-type enzyme)
Subunits: the RNA binding and enzymatic domains of Drosha are located on its C-terminus, the N-terminus harbors a nuclear localization signal
Cloning: expression of GFP-tagged wild-type and mutant enzymes in nuclei of HeLa, HEK293T, and Huh-7 cells
Names used: Drosha; RNase III

Shi, Z.; Nicholson, R.H.; Jaggi, R.; Nicholson, A.W. Characterization of Aquifex aeolicus ribonuclease III and the reactivity epitopes of its pre-ribosomal RNA substrates (2011), Nucleic Acids Res., 39, 2756-2768.
Organisms: Aquifex aeolicus
Natural substrates and products: small hairpins based on the stem structures associated with the Aquifex 16S and 23S rRNA precursors are cleaved at sites that are consistent with production of the immediate precursors to the mature rRNAs. Substrate reactivity is independent of the distal box sequence, but is strongly dependent on the proximal box sequence. RNase III mechanism of dsRNA cleavage, overview
Substrates and products: Aa-[16S[micro-hp]RNA] + H2O -> ? (structures of the Aquifex pre-16S and pre-23S rRNA processing stems and corresponding hairpin substrates, overview)
Metals and ions: KCl (activates at 50 mM, inhibits at concentrations above 100 mM); Mg2+ (required, Mg2+ and Mn2+ both support the catalytic reaction); Mn2+ (required, Mg2+ and Mn2+ both support the catalytic reaction); no activation by Ni2+, Co2+, and Ca2+; NaCl (activates at 50 mM, inhibits at concentrations above 100 mM); NH4Cl (activates at 50 mM, inhibits at concentrations above 100 mM)
Inhibitors (-): KCl (activates at 50 mM, inhibits at concentrations above 100 mM); NaCl (activates at 50 mM, inhibits at concentrations above 100 mM); NH4Cl (activates at 50 mM, inhibits at concentrations above 100 mM)
KM: Michaelis-Menten kinetics; 0.00098 mM for Aa-[16S[micro-hp]RNA] (pH 8.0, 40°C)
kcat: 0.045 s-1 for Aa-[16S[micro-hp]RNA] (pH 8.0, 40°C)
kcat/KM: 466.7 mM-1 s-1 for Aa-[16S[micro-hp]RNA] (pH 8.0, 40°C)
Function: Q157 is a conserved glutamine in the Aa-RNase III dsRNA-binding domain; physiological function (ribonuclease III cleaves double-stranded structures in bacterial RNAs and participates in diverse RNA maturation and decay pathways, RNase III mechanism of dsRNA cleavage, overview)
Variants: Q157A (is a conserved glutamine in the Aa-RNase III dsRNA-binding domain. Aa-RNase III cleavage of the pre-16S substrate is blocked by the Q157A mutation, which reflects a loss of substrate binding affinity. But the Q157A mutation does not affect folding or structure in a significant manner)
pH optimum: 8-9 (broad maximum)
pH range: 6.5-9 (and above, activity range)
Temperature optimum: 70-85 °C
Temperature range: 40-85 °C (and above, activity range)
Thermal stability: 30-85 °C (Aa-RNase III activity increases from 35°C, reaching a maximum at 70°C, and shows significant activity up to 85°C)
Names used: ribonuclease III; RNase III

Viegas, S.C.; Silva, I.J.; Saramago, M.; Domingues, S.; Arraiano, C.M. Regulation of the small regulatory RNA MicA by ribonuclease III: a target-dependent pathway (2011), Nucleic Acids Res., 39, 2918-2930.
Organisms: Salmonella enterica subsp. enterica serovar Typhimurium
Protein: strain SL1344 and derivatives thereof
Natural substrates and products: in vitro RNase III is active with MicA when it is in complex with its targets, ompA or lamB mRNAs. MicA is cleaved by RNase III in a coupled way with ompA mRNA
Substrates and products: RNase III cleaves dsRNA
Metals and ions: Mg2+ (required)
Activators (+): lamB RNA (MicA cleavage by RNase III is facilitated by base pairing with MicA mRNA target(s)); ompA RNA (MicA cleavage by RNase III is facilitated by base pairing with MicA mRNA target(s))
Function: detection of MicA sense transcripts in an RNase III-deficient antisense mutant dependent on ompA; physiological function (role of endoribonucleases III and E in Salmonella typhimurium sRNA MicA regulation, MicA is a trans-encoded small non-coding RNA, which downregulates porin-expression in stationaryphase. RNase III regulates MicA in a target-coupled way, while RNase E controls free MicA levels in the cell, mechanisms, overview. ompA expression is regulated by RNase III and is dependent on MicA, and degradation of both the sRNA MicA and the ompA target mRNA is dependent on RNase III)
pH optimum: 8 (assay at)
Temperature optimum: 37 °C (assay at)
Cloning: RNase III in vitro transcription
Names used: endoribonucleases III; ribonuclease III

Babiskin, A.H.; Smolke, C.D. Engineering ligand-responsive RNA controllers in yeast through the assembly of RNase III tuning modules (2011), Nucleic Acids Res., 39, 5299-5311.
Organisms: Saccharomyces cerevisiae
Metals and ions: K+ (required); Mg2+ (required)
Variants: building a class of RNA sensing actuation devices based on direct integration of RNA aptamers into a region of the RNase III Rnt1p hairpin that modulates Rnt1p cleavage rates, design of an Rnt1p switch platform based on direct replacement of the CEB with an aptamer sequence. Integration of a sensor component, DELTATCT-4 aptamer, into the actuator component, R31L-3B4Inv Rnt1p hairpin. Ligand binding to the integrated aptamer domain is associated with a structural change sufficient to inhibit Rnt1p processing, overview. Three tuning strategies based on the incorporation of different functional modules into the Rnt1p switch platform optimize switch dynamics and ligand responsiveness. Application of multiple switch modules decreases theophylline responsiveness and increases fold-change. The tuning modules can be implemented combinatorially in a predictable manner to further improve the regulatory response properties of the switch. The modularity and tunability of the Rnt1p switch platform will allow for rapid optimization and tailoring of this gene control device. Method evaluation and system stabililty, overview
pH optimum: 7.5 (assay at)
Temperature optimum: 30 °C (assay at)
Cloning: expression of GFP-tagged Rnt1p in Saccharomyces cerevisiae strain W303 from plasmid pCS321
Names used: RNase III; Rnt1p

Liu, Y.; Dong, J.; Wu, N.; Gao, Y.; Zhang, X.; Mu, C.; Shao, N.; Fan, M.; Yang, G. The production of extracellular proteins is regulated by ribonuclease III via two different pathways in Staphylococcus aureus (2011), PLoS ONE, 6, e20554.
Organisms: Staphylococcus aureus, Staphylococcus aureus NCTC 8325
Function: physiological function (Staphylococcus aureus ribonuclease III belongs to the enzyme family known to degrade double-stranded RNAs. RNase III can regulate the pathogenicity of Staphylococcus aureus by influencing the level of extracellular proteins via two different ways respectively at different growth phases. During the lag phase of the bacterial growth cycle RNase III can influence the extracellular protein secretion via regulating the expression of secY2, one component of accessory secretory (sec) pathway. After Staphylococcus aureus cells grow to exponential phase, RNase III can regulate the expression of extracellular proteins by affecting the level of RNAIII) [Staphylococcus aureus]
Variants: construction of an RNase III inactivation mutant DELTArnc from Staphylococcus aureus strain 8325-4. The DELTArnc strain shows reduced extracellular protein levels and is less pathogenic compared with its parent strain [Staphylococcus aureus]
Names used: RNase III [Staphylococcus aureus]

Madina, B.R.; Kuppan, G.; Vashisht, A.A.; Liang, Y.H.; Downey, K.M.; Wohlschlegel, J.A.; Ji, X.; Sze, S.H.; Sacchettini, J.C.; Read, L.K.; Cruz-Reyes, J. Guide RNA biogenesis involves a novel RNase III family endoribonuclease in Trypanosoma brucei (2011), RNA, 17, 1821-1830.
Organisms: Trypanosoma brucei
Natural substrates and products: endonuclease mRPN1 directly binds with TbRGG2 and exhibits a nuclease-resistant association with two more proteins, 4160 and 8170, it might modulate gRNA utilization by editing complexes
Substrates and products: recombinant mRPN1 is a dimeric dsRNA-dependent endonuclease that generates 2-nucleotide 3' overhangs, cleavage specificity of mRPN1 is reminiscent of bacterial RNase III and thus is fundamentally distinct from editing endonucleases, overview
Metals and ions: Mg2+ (required); recombinant mRPN1 requires Mg2+ and a critical catalytic carboxylate
Function: evolution (mRPN1 is a homologue of the REN endonucleases); malfunction (inducible knockdown of mRPN1 in Trypanosoma brucei results in loss of gRNA and accumulation of precursor transcripts, consistent with a role of mRPN1 in processing); four conserved catalytic side-chains E214, D218, D288, and E291; physiological function (recombinant mRPN1 is a dimeric dsRNA-dependent endonuclease that requires Mg2+, a critical catalytic carboxylate, and generates 2-nucleotide 3' overhangs. Minicircles in the mitochondrial genome encode hundreds of small guide RNAs, gRNAs, that partially anneal with unedited mRNAs and direct the extensive editing. Trypanosoma brucei gRNAs and mRNAs are transcribed as polycistronic precursors, which undergo processing preceding editing. The mitochondrial RNA precursor-processing endonuclease 1, mRPN1, is involved in gRNA biogenesis, overview)
Localisation: mitochondrion
Variants: D218A (site-directed mutagenesis, inactive mutant); inducible knockdown of mRPN1 in Trypanosoma brucei results in loss of gRNA and accumulation of precursor transcripts, consistent with a role of mRPN1 in processing
Subunits: dimer (homology model of mRPN1, overview)
Molecular weight: 57300 Da (purified recombinant His-tagged wild-type enzyme, gel filtration)
Names used: mitochondrial RNA precursor-processing endonuclease 1; mRPN1